Compound: 7alpha-Hydroxy-3-oxochol-4-en-24-oyl-CoA
KEGG compound C21471
Also called: 3-Oxo-Delta4-chenodeoxycholyl-CoA

[Properties]
  Formula: C45H70N7O19P3S
  Exact mass: 1137.366
  Mol weight: 1138.0591

[Reactions]
  7alpha-Hydroxy-3-oxochol-4-en-24-oyl-CoA <=> 3-Oxochola-4,6-dien-24-oyl-CoA + H2O (R11566, EC 4.2.1.106)
  7alpha-Hydroxy-3-oxochol-24-oyl-CoA + NAD+ <=> 7alpha-Hydroxy-3-oxochol-4-en-24-oyl-CoA + NADH + H+ (R12110, EC 1.3.1.115)

[Cross-references]
  PubChem: 329970423
